Attenuator LRR – a regulatory tool for modulating gene expression in Gram‐positive bacteria
Attenuator LRR – a regulatory tool for modulating gene expression in Gram‐positive bacteria. Xia Cai, et al. Microb Biotechnol. 2021 Nov;14(6):2538-2551. PMC8601186, F5

Pathway for the synthesis of homogentisate (Yang et al., ).A. Genes hppD, fahA, and hmgA in BMB171 constitute an operon and are drawn using light blue arrow. Other genes are indicated using grey arrow.B. Homogentisate pathway for the catabolism of tyrosine. Enzyme names for each step are indicated above the black arrows.
